# AAE16, acyl activating enzyme 16 (Arabidopsis thaliana)

Lipid-related gene in the LIPID MAPS Proteome Database (LMP010953). Gene ID 821961. UniProt Q9LK39.

Synonyms: acyl activating enzyme 16
Alternate names: acyl activating enzyme 16
EC Number: 6.2.1.-
Function: May be involved in the activation of fatty acids to acyl-carrier-protein. {ECO:0000250}.
Similarity: Belongs to the ATP-dependent AMP-binding enzyme family. {ECO:0000305}.
Subcellular Location: Plastid, chloroplast.
KEGG pathways: Fatty acid biosynthesis; Fatty acid degradation; Peroxisome
GO function: ligase activity (IEA)
GO process: fatty acid metabolic process (IEA)
GO component: chloroplast envelope (IDA)
Domains: AMP-binding; AMP-binding, conserved site; AMP-dependent synthetase/ligase